Curated chemical-gene interactions, Comparative Toxicogenomics Database
Organism: Rattus norvegicus

Effects on cell and tissue processes:
- the compound results in decreased P-type calcium transporter activity, in Leukocytes, Membranes (PMID 9826030)
- the compound results in increased P-type calcium transporter activity, in Synaptosomes (PMID 9826030)

Compound: edelfosine (MeSH C026659)
